MNXR200476: acetyl-CoA C-acyltransferase

Reaction: acetyl-CoA (MNXM1104266) + 3-oxo-5-phenylpentanoyl-CoA (MNXM1560116) = 3,5-dioxo-7-phenylheptanoyl-CoA (MNXM1560117) + CoA (MNXM727276)
Mass and charge balanced.
EC numbers: 2.3.1.16 (acetyl-CoA C-acyltransferase)

The same reaction in each source database:
- MetaCyc RXN-24015: acetyl-CoA + 3-oxo-5-phenylpentanoyl-CoA <=> coenzyme A + 3,5-dioxo-7-phenylheptanoyl-CoA
